Organism: Homo sapiens

Regulation collected from pathway and interaction resources:
- FOXP3 (Forkhead box protein P3) regulates transcription of [this gene product] [HTRIdb; PMID 20554955]
- YY1 (Transcriptional repressor protein YY1) regulates transcription of [this gene product] [HOCOMOCO, JASPAR, ORegAnno, DoRothEA confidence C; PMID 22951020]

Intercellular roles and location: intracellular

Target: MTX3
Identifier: Q5HYI7
Protein name: Metaxin-3